# References for The Membrane-permeabilizing Peptide, Atticin (Atticin) Family (TC 1.C.115)

Winans, K.A., D.S. King, V.R. Rao, and C.R. Bertozzi. (1999). A chemically synthesized version of the insect antibacterial glycopeptide, diptericin, disrupts bacterial membrane integrity. Biochemistry 38: 11700-11710.